Organism: Saccharomyces cerevisiae S288C
EC: 6.1.1.17
Location: Cytoplasm
General function: Involved in nucleotide binding
Specific function: Catalyzes the attachment of glutamate to tRNA(Glu) in a two-step reaction:glutamate is first activated by ATP to form Glu-AMP and then transferred to the acceptor end of tRNA(Glu)

## Pathways
Porphyrin and chlorophyll metabolism (ec00860)

## Metabolites
Adenosine monophosphate; Adenosine triphosphate; Pyrophosphate; L-Glutamic acid

## Gene Ontology
Component: cell part; intracellular part; cytoplasm
Function: ligase activity; binding; nucleoside binding; purine nucleoside binding; adenyl nucleotide binding; glutamate-tRNA ligase activity; adenyl ribonucleotide binding; ATP binding; ligase activity, forming carbon-oxygen bonds; ligase activity, forming aminoacyl-tRNA and related compounds; catalytic activity; aminoacyl-tRNA ligase activity; nucleotide binding
Process: macromolecule metabolic process; cellular macromolecule metabolic process; RNA metabolic process; ncRNA metabolic process; biosynthetic process; tRNA metabolic process; tRNA aminoacylation; tRNA aminoacylation for protein translation; macromolecule biosynthetic process; cellular macromolecule biosynthetic process; translation; glutamyl-tRNA aminoacylation; metabolic process

## References
PMID 8750240, PMID 9169869, PMID 8972578, PMID 12748633, PMID 14562095, PMID 14562106, PMID 18407956, PMID 17139087, PMID 16914447

Protein: Glutamyl-tRNA synthetase, cytoplasmic (GUS1, YGL245W, UniProt P46655); also called Glutamate--tRNA ligase, GluRS, P85